Action of novel agents in nasopharyngeal carcinoma
Novel Therapeutic Development for Nasopharyngeal Carcinoma. Jongwoo Kim, et al. Curr Oncol. 2025 Sep;32(9). PMC12468275, F1

Mechanisms of action of novel agents in nasopharyngeal carcinoma. A2AR, Adenosine A2A receptor; ADO, Adenosine; BTLA, B- and T-lymphocyte attenuator; CAR-T, Chimeric antigen receptor T cells; CDK, Cyclin-dependent kinase; cIAP/XIAP, cellular/X-linked inhibitor of apoptosis protein; CSF-1R, Colony-stimulating factor 1 receptor; CTLA-4, Cytotoxic T-lymphocyte-associated protein 4; dsDNA, Double-stranded DNA; EBNA1, Epstein–Barr virus nuclear antigen 1; EGFR, Epidermal growth factor receptor; FGFR, Fibroblast growth factor receptor; Gal, Galectin; HDAC, Histone deacetylase; HGFR, Hepatocyte growth factor receptor; HVEM, Herpesvirus entry mediator; IFNr, Interferon-gamma; LAG-3, Lymphocyte-activation gene 3; MET, Mesenchymal–epithelial transition factor; MHC, Major histocompatibility complex; mRNA, Messenger RNA; OX40L, OX40 ligand; PARP, Poly(ADP-ribose) polymerase; PD-1, programmed cell death protein-1; PDGFR, Platelet-derived growth factor receptor; PD-L1, Programmed death-ligand 1; SMO, Smoothened receptor (Hedgehog pathway); TCR, T-cell receptor; TCR-T, T-cell receptor-engineered T cells; TIM-3, T-cell immunoglobulin and mucin-domain protein 3; TIL, Tumor-infiltrating lymphocytes; TNFα, Tumor necrosis factor-alpha; VEGFR, Vascular endothelial growth factor receptor; XIAP, X-linked inhibitor of apoptosis protein

Possible Homo sapiens genes, matched automatically to the figure's text: ADO, GAL, IFNG, TNF, LAG3, BTLA, CD40, CD80, EGFR, FGFR1, CDK4, CDK6, AXL, XIAP, RET, SMO
